One subsystem of Staphylococcus aureus N315 (BioModels MODEL2007150001), a genome-scale metabolic model of Staphylococcus aureus: 15 reactions and 12 genes.
The model assigns no subsystems; reactions are grouped by the KEGG pathway of their KEGG reaction, so a group may be only a fragment of its pathway.

1. 3-Isopropylmalate:NAD+ oxidoreductase, EC 1.1.1.85
   (2R,3S)-3-Isopropylmalate + NAD+ <=> (2S)-2-Isopropyl-3-oxosuccinate + NADH + H+  (cytosol)
   Genes: SA1863

2. (R)-2,3-Dihydroxy-3-methylbutanoate:NADP+ oxidoreductase, EC 1.1.1.86
   (R)-2,3-Dihydroxy-3-methylbutanoate + NADP+ <=> 3-Hydroxy-3-methyl-2-oxobutanoic acid + NADPH  (cytosol)
   Genes: SA1861

3. (S)-2-Acetolactate methylmutase, EC 1.1.1.86, 5.4.99.3
   (S)-2-Acetolactate <=> 3-Hydroxy-3-methyl-2-oxobutanoic acid  (cytosol)
   Genes: SA1861

4. (R)-2,3-Dihydroxy-3-methylpentanoate:NADP+ oxidoreductase, EC 1.1.1.86
   (R)-2,3-Dihydroxy-3-methylpentanoate + NADP+ <=> (R)-3-Hydroxy-3-methyl-2-oxopentanoate + NADPH + H+  (cytosol)
   Genes: SA1861

5. (S)-2-Aceto-2-hydroxybutanoate:NADP+ oxidoreductase (isomerizing), EC 1.1.1.86, 5.4.99.3
   (S)-2-Aceto-2-hydroxybutanoate <=> (R)-3-Hydroxy-3-methyl-2-oxopentanoate  (cytosol)
   Genes: SA1861

6. (S)-2-acetolactate pyruvate-lyase (carboxylating), EC 2.2.1.6
   (S)-2-Acetolactate + CO2 <=> 2 Pyruvate  (cytosol)
   Genes: SA1859 or SA1860 or SA2008

7. 3-Carboxy-3-hydroxy-4-methylpentanoate 3-methyl-2-oxobutanoate-lyase, EC 2.3.3.13
   alpha-Isopropylmalate + CoA <=> Acetyl-CoA + 3-Methyl-2-oxobutanoic acid + H2O  (cytosol)
   Genes: SA1862

8. L-Valine:2-oxoglutarate aminotransferase, EC 2.6.1.6, 2.6.1.42
   L-Valine + 2-Oxoglutarate <=> 3-Methyl-2-oxobutanoic acid + L-Glutamate  (cytosol)
   Genes: SA0512

9. L-Leucine:2-oxoglutarate aminotransferase, EC 2.6.1.6, 2.6.1.42, 2.6.1.67
   L-Leucine + 2-Oxoglutarate <=> 4-Methyl-2-oxopentanoate + L-Glutamate  (cytosol)
   Genes: SA0512

10. L-Isoleucine:2-oxoglutarate aminotransferase, EC 2.6.1.42
   L-Isoleucine + 2-Oxoglutarate <=> (S)-3-Methyl-2-oxopentanoic acid + L-Glutamate  (cytosol)
   Genes: SA0512

11. (R)-2,3-Dihydroxy-3-methylpentanoate hydro-lyase, EC 4.2.1.9
   (R)-2,3-Dihydroxy-3-methylpentanoate <=> (S)-3-Methyl-2-oxopentanoic acid + H2O  (cytosol)
   Genes: SA1858

12. (R)-2,3-Dihydroxy-3-methylbutanoate hydro-lyase, EC 4.2.1.9
   (R)-2,3-Dihydroxy-3-methylbutanoate <=> 3-Methyl-2-oxobutanoic acid + H2O  (cytosol)
   Genes: SA1858

13. 2-Isopropylmalate hydro-lyase, EC 4.2.1.33
   alpha-Isopropylmalate <=> 2-Isopropylmaleate + H2O  (cytosol)
   Genes: SA1864 or SA1865

14. 3-Isopropylmalate hydro-lyase, EC 4.2.1.33
   (2R,3S)-3-Isopropylmalate <=> 2-Isopropylmaleate + H2O  (cytosol)
   Genes: SA1864 or SA1865

15. L-threonine ammonia-lyase, EC 4.3.1.19
   L-Threonine <=> 2-Oxobutanoate + Ammonia  (cytosol)
   Genes: SA1271 or SA1866

Subsystem: Valine, leucine and isoleucine biosynthesis